TSH–cAMP signaling pathway in thyrocytes and its negative feedback regulators
Gene expression in human thyrocytes and autonomous adenomas reveals suppression of negative feedbacks in tumorigenesis. Wilma C. G. van Staveren, et al. Proc Natl Acad Sci U S A. 2006 Jan 10;103(2):413-418. PMC1326163, F4

TSH–cAMP signaling pathway in thyrocytes and its negative feedback regulators. AC, adenylyl cyclase; CREB, cAMP response element binding protein; PKA, cAMP-dependent protein kinase. Data on GRK are from ref. . , activation; , inhibition; , gene induction.
